Carbamazepine
Mus musculus, Comparative Toxicogenomics Database, MeSH D002220

Carbamazepine affects the expression of mRNA:
- Axin2, Col2a1, Dact1, Dkk1, Eomes, Epha4, Erbb2, Foxa1, Foxa2, Fzd8, Gap43, Gfra3, Gli2, Hes5, Hhex, Hmgcs1, Hoxb1, Hoxb4, Ldlr, Lhx2, Mafb, Myo6, Nrp1, Nrtn, Pitx2, Ptprz1, Slitrk5, Spry2, Stmn3, Tgfb2, Tgif1, Top2b, Tulp3, Ulk2, Vasp, Zbtb16, Zeb2 (PMID 22634333)

Carbamazepine results in increased expression of mRNA:
- Ager, Cxcl2, Fasl, Il23a, Il6, Rorc, S100a8, S100a9, Tlr4 (PMID 22790970)
- Ar, Cyp3a11, Esr1 (PMID 19490052)
- Pla2g4a (PMID 17594078)

Carbamazepine results in decreased expression of mRNA:
- Ifng, Il12a, Tbx21 (PMID 22790970)
- Syn1, Syp (PMID 27413119)
- Grik2 (PMID 19596362)
- Pax6 (PMID 22634333)

Carbamazepine results in increased expression of protein:
- Hmgb1 (PMID 22790970)
- Pla2g4a (PMID 17594078)
- Pou3f1 (PMID 12781989)

Carbamazepine results in increased activity of protein:
- Ar (PMID 19490052)

Carbamazepine results in decreased activity of protein:
- Glul (PMID 10323596)

Carbamazepine results in decreased expression of protein:
- Grik2 (PMID 19596362)

Interactions in context:
- ABCB1B protein affects the abundance of Carbamazepine (PMID 12122045)
- Alprostadil inhibits the reaction [Carbamazepine results in increased expression of CXCL2 mRNA] (PMID 22790970)
- Alprostadil inhibits the reaction [Carbamazepine results in increased expression of IL23A mRNA] (PMID 22790970)
- Alprostadil inhibits the reaction [Carbamazepine results in increased expression of IL6 mRNA] (PMID 22790970)
- NR1I3 protein affects the susceptibility to Carbamazepine (PMID 22503787)
- 2-(2-amino-3-methoxyphenyl)-4H-1-benzopyran-4-one promotes the reaction [Carbamazepine inhibits the reaction [Corticosterone results in increased activity of NR3C1 protein]] (PMID 15249158)
- Carbamazepine inhibits the reaction [Corticosterone results in increased activity of NR3C1 protein] (PMID 15249158)

Effects on cell and tissue processes:
- Carbamazepine results in decreased cell migration, in Cerebellar Cortex, Neurons (PMID 27413119)
- 1-aminobenzotriazole inhibits the reaction [Carbamazepine metabolite results in increased protein modification process], in Liver, Microsomes (PMID 8723729)
- Acetylcysteine inhibits the reaction [Carbamazepine metabolite results in increased protein modification process], in Liver, Microsomes (PMID 8723729)
- Ascorbic Acid inhibits the reaction [Carbamazepine metabolite results in increased protein modification process], in Liver, Microsomes (PMID 8723729)
- caffeic acid inhibits the reaction [Carbamazepine metabolite results in increased protein modification process], in Liver, Microsomes (PMID 8723729)
- Carbamazepine metabolite results in increased protein modification process, in Liver, Microsomes (PMID 8723729)
- Carbon Monoxide inhibits the reaction [Carbamazepine metabolite results in increased protein modification process], in Liver, Microsomes (PMID 8723729)
- Glutathione inhibits the reaction [Carbamazepine metabolite results in increased protein modification process], in Liver, Microsomes (PMID 8723729)
- NADP promotes the reaction [Carbamazepine metabolite results in increased protein modification process], in Liver, Microsomes (PMID 8723729)
- NQO1 protein inhibits the reaction [Carbamazepine metabolite results in increased protein modification process], in Liver, Microsomes (PMID 8723729)
- Piperonyl Butoxide inhibits the reaction [Carbamazepine metabolite results in increased protein modification process], in Liver, Microsomes (PMID 8723729)
- stiripentol inhibits the reaction [Carbamazepine metabolite results in increased protein modification process], in Liver, Microsomes (PMID 8723729)
